UDP-N-acetyl-alpha-D-glucosamine biosynthesis in Acinetobacter baumannii (strain ACICU)

Class: Nucleotide-sugar biosynthesis

Sub-pathway: N-acetyl-alpha-D-glucosamine 1-phosphate from alpha-D-glucosamine 6-phosphate (route II)
Step 2 of 2: Bifunctional protein GlmU, gene glmU (ACICU_03593), UniProt B2I2B5, EC 2.7.7.23, 2.3.1.157
  alpha-D-glucosamine 1-phosphate + acetyl-CoA = N-acetyl-alpha-D-glucosamine 1-phosphate + CoA + H(+) [RHEA:13725]
  N-acetyl-alpha-D-glucosamine 1-phosphate + UTP + H(+) = UDP-N-acetyl-alpha-D-glucosamine + diphosphate [RHEA:13509]
  Cofactors: Mg(2+)
  Location: Cytoplasm
  Function: Catalyzes the last two sequential reactions in the de novo biosynthetic pathway for UDP-N-acetylglucosamine (UDP-GlcNAc). The C-terminal domain catalyzes the transfer of acetyl group from acetyl coenzyme A to glucosamine-1-phosphate (GlcN-1-P) to produce N-acetylglucosamine-1-phosphate (GlcNAc-1-P), which is converted into UDP-GlcNAc by the transfer of uridine 5-monophosphate (from uridine 5-triphosphate), a reaction catalyzed by the N-terminal domain.
  Evidence for the pathway: by sequence model

Sub-pathway: UDP-N-acetyl-alpha-D-glucosamine from N-acetyl-alpha-D-glucosamine 1-phosphate
Step 1 of 1: Bifunctional protein GlmU, gene glmU (ACICU_03593), UniProt B2I2B5, EC 2.7.7.23, 2.3.1.157
  alpha-D-glucosamine 1-phosphate + acetyl-CoA = N-acetyl-alpha-D-glucosamine 1-phosphate + CoA + H(+) [RHEA:13725]
  N-acetyl-alpha-D-glucosamine 1-phosphate + UTP + H(+) = UDP-N-acetyl-alpha-D-glucosamine + diphosphate [RHEA:13509]
  Cofactors: Mg(2+)
  Location: Cytoplasm
  Function: Catalyzes the last two sequential reactions in the de novo biosynthetic pathway for UDP-N-acetylglucosamine (UDP-GlcNAc). The C-terminal domain catalyzes the transfer of acetyl group from acetyl coenzyme A to glucosamine-1-phosphate (GlcN-1-P) to produce N-acetylglucosamine-1-phosphate (GlcNAc-1-P), which is converted into UDP-GlcNAc by the transfer of uridine 5-monophosphate (from uridine 5-triphosphate), a reaction catalyzed by the N-terminal domain.
  Evidence for the pathway: by sequence model
